MNXR179557: RXN0-724

Reaction: UTP = dUTP
Not balanced or not checked.

The same reaction in each source database:
- ModelSEED rxn30990 (RXN0-724; reac_1166): UTP = dUTP
